4-nitrophenyl acetate
Mus musculus, Comparative Toxicogenomics Database, MeSH C008642

Interactions in context:
- CES2A protein affects the metabolism of 4-nitrophenyl acetate (PMID 15123619)
- CES2E protein affects the metabolism of 4-nitrophenyl acetate (PMID 15123619)
